Pathway figure: Systems Biology–Derived Genetic Signatures of Mastitis in Dairy Cattle: A New Avenue for Drug Repurposing
Paper: Systems Biology–Derived Genetic Signatures of Mastitis in Dairy Cattle: A New Avenue for Drug Repurposing. Somayeh Sharifi, et al. Animals (Basel). 2022 Jan;12(1):29. PMC8749881, F1

Caption: The workflow for this research. (a) Data related to diseases, drugs, and their targets gathered from different data sources (). (b) Key genes with robust bio-signatures and key regulatory effects in response to E. coli (Table 2). (c) Diseases or biological processes functionally related to mastitis identified by using the Pathway Studio web tool (). (d) Drugs and antibiotics relevant to E. coli mastitis gathered by literature mining (Table 3). (e) A suitable heterogeneous network constructed by integration of data from parts A, B, C, D (f) Running the Heter-LP algorithm on the constructed network to predict important relations involved in mastitis (described in ). (g) Predicted drugs, ranked according to their score computed by Heter-LP (Table 4 and ).
